# Schnyder corneal dystrophy
KEGG disease H00959
Also called: Schnyder crystalline corneal dystrophy (SCCD); Crystalline stromal dystrophy; Schnyder crystalline dystrophy sine crystals
Category: Nervous system disease

Schnyder corneal dystrophy (SCD) is a corneal dystrophy that is characterized by deposition of cholesterol in the corneal stroma. SCD usually becomes apparent early in life with corneal clouding or with crystals within the corneal stroma. Over time, an initially unremarkable corneal stroma acquires small white opacities and a diffuse haze. In approximately 50% of cases, crystals are not evident clinically (Schnyder crystalline dystrophy sine crystals). Most cases of SCD lack an obvious systemic disorder, but hypercholesterolemia is common, and so are associated manifestations, such as arcus lipoides and xanthelasma. An opaque disc of corneal crystals or other lipids may diminish vision sufficiently in both eyes to result in the need for a corneal graft. SCD is caused by one of numerous mutations in the UBIAD1 gene.

[Genes]
- UBIAD1 (UbiA prenyltransferase domain containing 1)

[Classification]
- Human diseases in ICD-11 classification > 09 Diseases of the visual system > Disorders of the eyeball anterior segment > Disorders of the cornea > 9A70  Hereditary corneal dystrophies

[Cross-references]
- ICD-11: 9A70.Y
- MeSH: C535475
- OMIM: 121800

[References]
- Klintworth GK. Corneal dystrophies. Orphanet J Rare Dis 4:7 (2009) doi:10.1186/1750-1172-4-7
- Poulaki V and Colby K. Genetics of anterior and stromal corneal dystrophies. Semin Ophthalmol 23:9-17 (2008) doi:10.1080/08820530701745173
